Related target action relationship between QJ and the HIF-1 signaling pathway
Mechanisms of breast cancer treatment using Gentiana robusta: evidence from comprehensive bioinformatics investigation. Bo Xiong, et al. Sci Rep. 2024;14(NA). PMC11686125, F5

Related target action relationship between QJ and the HIF-1 signaling pathway. Red rectangles represent key targets for QJ intervention. Diagrams created with KEGG.(Copyright Permission 241176)

Text mining of the figure suggests these Homo sapiens genes: TLR4, STAT3, VHL, RBX1, CUL2, EPO, TF, TERC, MTOR, PDK1, PFKL, ALDOA, GAPDH, ENO1, LDHA
